Pathway: tRNA-queuosine biosynthesis
Organism: Methylibium petroleiphilum (strain ATCC BAA-1232 / LMG 22953 / PM1)

Class: tRNA modification

Member: Queuine tRNA-ribosyltransferase, gene tgt (Mpe_A3733), UniProt A2SM97, EC 2.4.2.29
  7-aminomethyl-7-carbaguanine + guanosine(34) in tRNA = 7-aminomethyl-7-carbaguanosine(34) in tRNA + guanine [RHEA:24104]
  Cofactors: Zn(2+)
  Evidence for the pathway: by sequence model
